Protein complexes predicted from mass spectrometry experiments, hu.MAP 3.0, confidence level 1 of 6 (1 is the highest)
Organism: Homo sapiens

Complex 03200.1: DOC2A, TTC21B
Complex 03201.1: SYNGR3, F2R, ARMC6, GALNT11, MUL1
Complex 03202.1: CHAD, LRRTM2, SLITRK5, OGN, NRROS, CNPY3
Complex 03203.1: NBAS, GOSR2, BET1, ZW10, BNIP1, CLEC12A, RINT1, SCFD2, USE1, STX18, C19orf25
Complex 03204.1: GFPT1, ZMYM1, RLIM, SALL2
Complex 03205.1: MECOM, TWIST2, ZBTB20
Complex 03206.1: TCL1B, ARFGEF1
Complex 03207.1: IVL, S100A11, YOD1
Complex 03208.1: ZNF687, ZNF592
Complex 03209.1: LIMK1, RXFP2, C22orf15
Complex 03210.1: CRB1, RBM18
Complex 03211.1: ISOC1, APIP
Complex 03212.1: CCDC15, RNF187, TRIM44, DACH2, METTL8, DACH1, TRIM17
Complex 03213.1: WDR4, ALG12, METTL1
Complex 03214.1: HSPB6, HSPB1
Complex 03215.1: TUSC2, HSPH1
Complex 03216.1: STYK1, IRF7
Complex 03217.1: ITGA8, SIAE
Complex 03218.1: SERPINI2, TEX30
Complex 03219.1: PTGIR, ANO5
Complex 03220.1: RFPL4A, FAM90A26, BRD3, FAM90A1, KDM5B
Complex 03221.1: ARID1A, SS18L1, ACTL6B, SMARCA2, SMARCA4, SMARCB1, SS18, BCL7A, ARID2, BICRAL, SMARCD3, PBRM1, ARID1B, SMARCC2, PHF10, BCL7C, DPF1, DPF3, DPF2, SMARCC1, SMARCD2, SMARCE1, SMARCD1, BCL7B, TEX13B, BRD9, BRD7, BICRA
Complex 03222.1: SLC22A23, HM13
Complex 03223.1: GABRD, DNAJC18
Complex 03224.1: TNS3, DEF6
Complex 03225.1: CORO2A, CORO2B
Complex 03226.1: COL23A1, PM20D2, ANGPTL4
Complex 03227.1: ADARB1, ZNF354B
Complex 03228.1: PLD2, MYO9B, ATAD3B, FAM131B, ATAD3A
Complex 03229.1: UBE2A, UBE2B, SLF2, RAD18
Complex 03230.1: ABTB3, ABTB2
Complex 03231.1: GYPB, BZW1, CIP2A, IPO9, EIF2B3
Complex 03232.1: GKAP1, RIN2
Complex 03233.1: CD8A, SLF1
Complex 03234.1: CD58, ABHD12B
Complex 03235.1: DNASE1L1, ADAMTS14, PLXND1
Complex 03236.1: OGN, TRIP11, C8orf34, HMBOX1, ASB7
Complex 03237.1: ANXA9, CLMN
Complex 03238.1: FABP7, ENGASE, SLC40A1, PEMT
Complex 03239.1: ZNF672, REPIN1
